Candidate Homo sapiens genes, from OCR of the figure and alias matching: ATM, MDM2, OSM

Caption: a) The first mechanism comprises the two parameter combinations αmpi & αm & βsp and αmpi & αm & Ts. The dotted lines indicate that the parameter combinations differ in the corresponding parameters (βsp and Ts), but the affected process is the same. In both parameter combinations the process is predicted to be reduced, which is denoted by the blue color. In contrast, the red solid lines represent the two processes shared among the two combinations, which are predicted to be increased. b) The parameter combinations αmpa & αsm & βsp and αmpa & αsm & Ts constitute the second mechanism. In accordance to the first mechanism, the two parameter combinations differ in parameter βsp and Ts. The two parameters affecting ATM-induced degradation of Mdm2 (αsm) and Mdm2-mediated degradation of activated p53 (αmpa) are predicted to be reduced upon IKK2 inhibition.
Paper: A systematic approach to decipher crosstalk in the p53 signaling pathway using single cell dynamics. Fabian Konrath, et al. PLoS Comput Biol. 2020 Jun;16(6):e1007901. PMC7319280, F7
Pathway figure: Systematic approach to decipher crosstalk in the p53 signaling pathway using single cell dynamics
